SBML model, repository ICB-DCM/solverstudy: bartholome1

Compartments: apical extracellular space (size 1.5) GO:0005615; basolateral extrocellular space (size 1) GO:0005615; intracellular (size 1) GO:0005623

Species
- intracellular BSP: symbol BSP_cell; in intracellular; initial 0; fixed; KEGG C11363; CHEBI:63836
- total BSP: symbol BSP_tot; in apical extracellular space; initial 0; fixed; KEGG C11363; CHEBI:63836
- free basolateral BSP: symbol x1; in basolateral extrocellular space; initial 88; KEGG C11363; CHEBI:63836
- basolateral bound BSP: symbol x2; in basolateral extrocellular space; initial 0; KEGG C11363; CHEBI:63836
- free intracellular BSP: symbol x3; in intracellular; initial 0; KEGG C11363; CHEBI:63836
- bound intracellular BSP: symbol x4; in intracellular; initial 0; KEGG C11363; CHEBI:63836
- apical BSP: symbol x5; in apical extracellular space; initial 0; KEGG C11363; CHEBI:63836

Reactions
1. ABCC2 mediated export (transport): free intracellular BSP => apical BSP
   rate = p2 * x3
   KEGG hsa02010, GO:0015415
2. OATP1B3 mediated import (transport): free basolateral BSP => free intracellular BSP
   rate = p1 * x1
   GO:0006810
3. basolateral BSP binding (non-covalent binding): free basolateral BSP => basolateral bound BSP
   rate = p6 * x1 * (p8 - x2)
   GO:0005488
4. basolateral BSP dissoc (dissociation): basolateral bound BSP => free basolateral BSP
   rate = p7 * x2
5. cellular BSP binding (non-covalent binding): free intracellular BSP => bound intracellular BSP
   rate = p9 * x3 * (p11 - x4)
   GO:0005488
6. cellular BSP dissoc (dissociation): bound intracellular BSP => free intracellular BSP
   rate = p10 * x4
7. endogenous apical export (transport): free intracellular BSP => apical BSP
   rate = p5 * x3
   GO:0006810
8. endogenous basolateral export (transport): free intracellular BSP => free basolateral BSP
   rate = p4 * x3
   GO:0006810
9. endogenous basolateral import (transport): free basolateral BSP => free intracellular BSP
   rate = p3 * x1
   GO:0006810
10. paracellular transport (transport): free basolateral BSP <=> apical BSP
   rate = p12 * (x1 / basolat - x5 / apical)
   GO:0006810

Rules and equations
- BSP_cell = x3 + x4
- BSP_tot = x1 + x2 + x3 + x4 + x5

Parameters
p1 = 0.0025 permin; p10 = 1.6 permin; p11 = 1000; p12 = 0.0003 ml per min; p2 = 0.0784 permin; p3 = 0.0013 permin; p4 = 0.0827 permin; p5 = 0.0091 permin; p6 = 6.4e-05 per nmole per ml; p7 = 0.0397 permin; p8 = 1000; p9 = 0.0098 per nmole per ml